Left side:
- nigerose: CHEBI:7570; formula C12H22O11, charge 0; SMILES OC[C@H]1O[C@H](O[C@H]2[C@H](O)[C@@H](CO)OC(O)[C@@H]2O)[C@H](O)[C@@H](O)[C@@H]1O
- H2O [water]: CHEBI:15377; formula H2O, charge 0; SMILES O
Right side:
- alpha-D-glucose [α-D-glucose]: CHEBI:17925; formula C6H12O6, charge 0; SMILES OC[C@H]1O[C@H](O)[C@H](O)[C@@H](O)[C@@H]1O
- D-glucose [D-glucopyranose]: CHEBI:4167; formula C6H12O6, charge 0; SMILES OC[C@H]1OC(O)[C@H](O)[C@@H](O)[C@@H]1O
Reaction SMILES (left to right): OC[C@H]1O[C@H](O[C@H]2[C@H](O)[C@@H](CO)OC(O)[C@@H]2O)[C@H](O)[C@@H](O)[C@@H]1O.[H]O[H]>>OC[C@H]1O[C@H](O)[C@H](O)[C@@H](O)[C@@H]1O.OC[C@H]1OC(O)[C@H](O)[C@@H](O)[C@@H]1O
Status: approved, chemically balanced.

Enzymes curated in Swiss-Prot (1 proteins, 1 organisms):
- Homo sapiens (Human): MGAM, Maltase-glucoamylase (O43451; physiological direction left-to-right; experimental; PMID:27480812)

Literature: PMID:27480812

These participants make up RHEA:68800: nigerose + H2O = alpha-D-glucose + D-glucose
Cross-references: MetaCyc RXN0-5395
